Pathway figure: Inhibin BA is an independent prognostic factor that promotes invasion via Hippo signaling in non-small cell lung cancer
Paper: Inhibin βA is an independent prognostic factor that promotes invasion via Hippo signaling in non-small cell lung cancer. Yijun Zhang, et al. Mol Med Rep. 2021 Nov;24(5):789. PMC8441965, F7
Automatic matches of the figure's words to Homo sapiens gene names (unchecked): FRMD6, WWC1, INHBA

Caption: INHBA promotes lung cancer cell invasion via inhibiting the Hippo pathway. (A) Protein complex of Merlin, FRMD6 and WWC1 activates the Hippo pathway, which increases the phosphorylation of YAP and prevents its translocation and binding to TEAD in the nucleus. (B) INHBA inhibits the Hippo pathway by downregulating Merlin expression, which decreases the phosphorylation of YAP, and promotes its translocation and binding to TEAD in the nucleus. INHBA, inhibin βA; YAP, yes-associated protein; WWC1, WW and C2 domain-containing 1; FRMD6, FERM domain-containing 6; MST, mammalian sterile 20-like 1/MOB kinase; LATS, large tumor suppressor kinase; p, phosphorylated; TEAD, TEA domain; CTGF, connective tissue growth factor; Cyr61, cysteine rich angiogenic inducer 61.
